# SAGA complex
Organism: Schizosaccharomyces pombe 972h-
Complex Portal accession: CPX-2718
Also called: Spt-Ada-Gcn5 acetyltransferase complex

A transcriptional co-activator complex that accompanies RNA Polymerase II during elongation, preferentially acetylates nucleosomal histones H3 and H2B and subsequently evicts nucleosomes from gene coding regions. Required for growth under stressful conditions to activate transcription of stress-responsive, Pol II-transcribed genes. Plays a role in the yeast retrograde response pathway that is important for gene expression changes during mitochondrial dysfunction.

Gene Ontology: SAGA complex (GO:0000124); cysteine-type deubiquitinase activity (GO:0004843); histone acetyltransferase activity (GO:0004402); regulation of transcription by RNA polymerase II (GO:0006357)

Components:
1. taf5 (SAGA complex/transcription factor TFIID complex subunit Taf5, UniProt O13282)
2. taf12 (SAGA complex/transcription factor TFIID complex subunit Taf12, UniProt O13722)
3. spt20 (SAGA complex subunit Spt20, UniProt O14174)
4. spt3 (SAGA complex subunit Spt3, UniProt O14311)
5. spt8 (SAGA complex subunit Spt8, UniProt O60097)
6. taf10 (SAGA complex/transcription factor TFIID complex subunit Taf10, UniProt O60171)
7. taf6 (SAGA complex/transcription factor TFIID complex subunit Taf6, UniProt O74462)
8. hfi1 (SAGA complex subunit Hfi1, UniProt O94301)
9. sgf73 (SAGA complex subunit Sgf73, UniProt O94397)
10. spt7 (SAGA complex subunit Spt7, UniProt P87152)
11. ubp8 (Probable ubiquitin carboxyl-terminal hydrolase 8, UniProt Q09738)
12. taf9 (SAGA complex/transcription factor TFIID complex subunit Taf9, UniProt Q09869)
13. sgf11 (SAGA complex subunit Sgf11, UniProt Q5FC18)
14. sus1 (SAGA complex subunit Sus1, UniProt Q7LL15)
15. tra1 (SAGA complex/NuA4 acetyltransferase complex subunit Tra1, UniProt Q9HFE8)
16. ada2 (SAGA complex subunit Ada2, UniProt Q9P7J7)
17. ngg1 (SAGA complex subunit Ngg1, UniProt Q9USU8)
18. sgf29 (SAGA complex subunit Sgf29, UniProt Q9USW9)
19. gcn5 (Histone acetyltransferase gcn5, UniProt Q9UUK2)

Comment: PSI-XML 2.5 interaction id 6017
EC: :2.3.1.48, 3.4.19.12
Rhea reactions: RHEA:45948
Evidence: biological system reconstruction evidence based on inference from background scientific knowledge used in manual assertion (ECO:0005547)
References: PMID 19056896, PMID 29079657